yeast-GEM: Transport [er, g]
Organism: Saccharomyces cerevisiae S288C
41 reactions and 1 gene.

1. ceramide-2' (sphinganine:n-C24:0OH) transport
   ceramide-2' (C24) [endoplasmic reticulum] <=> ceramide-2' (C24) [Golgi]
   Evidence: PMID 12484746

2. ceramide-2' (sphinganine:n-C26:0OH) transport
   ceramide-2' (C26) [endoplasmic reticulum] <=> ceramide-2' (C26) [Golgi]
   Evidence: PMID 12484746

3. ceramide-3 (Phytosphingosine:n-C24:0OH) transport
   ceramide-3 (C24) [endoplasmic reticulum] <=> ceramide-3 (C24) [Golgi]
   Evidence: PMID 12484746

4. ceramide-3 (Phytosphingosine:n-C26:0OH) transport
   ceramide-3 (C26) [endoplasmic reticulum] <=> ceramide-3 (C26) [Golgi]
   Evidence: PMID 12484746

5. ceramide transport
   ceramide-1 (C24) [Golgi] <=> ceramide-1 (C24) [endoplasmic reticulum]

6. ceramide transport
   ceramide-2 (C24) [Golgi] <=> ceramide-2 (C24) [endoplasmic reticulum]

7. ceramide transport
   ceramide-4 (C24) [Golgi] <=> ceramide-4 (C24) [endoplasmic reticulum]

8. ceramide transport
   ceramide-1 (C26) [Golgi] <=> ceramide-1 (C26) [endoplasmic reticulum]

9. ceramide transport
   ceramide-2 (C26) [Golgi] <=> ceramide-2 (C26) [endoplasmic reticulum]

10. ceramide transport
   ceramide-4 (C26) [Golgi] <=> ceramide-4 (C26) [endoplasmic reticulum]

11. IPC transport
   inositol-P-ceramide A (C24) [Golgi] <=> inositol-P-ceramide A (C24) [endoplasmic reticulum]

12. IPC transport
   inositol-P-ceramide B (C24) [Golgi] <=> inositol-P-ceramide B (C24) [endoplasmic reticulum]

13. IPC transport
   inositol-P-ceramide B' (C24) [Golgi] <=> inositol-P-ceramide B' (C24) [endoplasmic reticulum]

14. IPC transport
   inositol-P-ceramide C (C24) [Golgi] <=> inositol-P-ceramide C (C24) [endoplasmic reticulum]

15. IPC transport
   inositol-P-ceramide D (C24) [Golgi] <=> inositol-P-ceramide D (C24) [endoplasmic reticulum]

16. IPC transport
   inositol-P-ceramide A (C26) [Golgi] <=> inositol-P-ceramide A (C26) [endoplasmic reticulum]

17. IPC transport
   inositol-P-ceramide B (C26) [Golgi] <=> inositol-P-ceramide B (C26) [endoplasmic reticulum]

18. IPC transport
   inositol-P-ceramide B' (C26) [Golgi] <=> inositol-P-ceramide B' (C26) [endoplasmic reticulum]

19. IPC transport
   inositol-P-ceramide C (C26) [Golgi] <=> inositol-P-ceramide C (C26) [endoplasmic reticulum]

20. IPC transport
   inositol-P-ceramide D (C26) [Golgi] <=> inositol-P-ceramide D (C26) [endoplasmic reticulum]

21. M(IP)2C transport
   inositol phosphomannosylinositol phosphoceramide A (C24) [Golgi] <=> inositol phosphomannosylinositol phosphoceramide A (C24) [endoplasmic reticulum]

22. M(IP)2C transport
   inositol phosphomannosylinositol phosphoceramide B (C24) [Golgi] <=> inositol phosphomannosylinositol phosphoceramide B (C24) [endoplasmic reticulum]

23. M(IP)2C transport
   inositol phosphomannosylinositol phosphoceramide B' (C24) [Golgi] <=> inositol phosphomannosylinositol phosphoceramide B' (C24) [endoplasmic reticulum]

24. M(IP)2C transport
   inositol phosphomannosylinositol phosphoceramide C (C24) [Golgi] <=> inositol phosphomannosylinositol phosphoceramide C (C24) [endoplasmic reticulum]

25. M(IP)2C transport
   inositol phosphomannosylinositol phosphoceramide D (C24) [Golgi] <=> inositol phosphomannosylinositol phosphoceramide D (C24) [endoplasmic reticulum]

26. M(IP)2C transport
   inositol phosphomannosylinositol phosphoceramide A (C26) [Golgi] <=> inositol phosphomannosylinositol phosphoceramide A (C26) [endoplasmic reticulum]

27. M(IP)2C transport
   inositol phosphomannosylinositol phosphoceramide B (C26) [Golgi] <=> inositol phosphomannosylinositol phosphoceramide B (C26) [endoplasmic reticulum]

28. M(IP)2C transport
   inositol phosphomannosylinositol phosphoceramide B' (C26) [Golgi] <=> inositol phosphomannosylinositol phosphoceramide B' (C26) [endoplasmic reticulum]

29. M(IP)2C transport
   inositol phosphomannosylinositol phosphoceramide C (C26) [Golgi] <=> inositol phosphomannosylinositol phosphoceramide C (C26) [endoplasmic reticulum]

30. M(IP)2C transport
   inositol phosphomannosylinositol phosphoceramide D (C26) [Golgi] <=> inositol phosphomannosylinositol phosphoceramide D (C26) [endoplasmic reticulum]

31. MIPC transport
   mannosylinositol phosphorylceramide A (C24) [Golgi] <=> mannosylinositol phosphorylceramide A (C24) [endoplasmic reticulum]

32. MIPC transport
   mannosylinositol phosphorylceramide B (C24) [Golgi] <=> mannosylinositol phosphorylceramide B (C24) [endoplasmic reticulum]

33. MIPC transport
   mannosylinositol phosphorylceramide B' (C24) [Golgi] <=> mannosylinositol phosphorylceramide B' (C24) [endoplasmic reticulum]

34. MIPC transport
   mannosylinositol phosphorylceramide C (C24) [Golgi] <=> mannosylinositol phosphorylceramide C (C24) [endoplasmic reticulum]

35. MIPC transport
   mannosylinositol phosphorylceramide D (C24) [Golgi] <=> mannosylinositol phosphorylceramide D (C24) [endoplasmic reticulum]

36. MIPC transport
   mannosylinositol phosphorylceramide A (C26) [Golgi] <=> mannosylinositol phosphorylceramide A (C26) [endoplasmic reticulum]

37. MIPC transport
   mannosylinositol phosphorylceramide B (C26) [Golgi] <=> mannosylinositol phosphorylceramide B (C26) [endoplasmic reticulum]

38. MIPC transport
   mannosylinositol phosphorylceramide B' (C26) [Golgi] <=> mannosylinositol phosphorylceramide B' (C26) [endoplasmic reticulum]

39. MIPC transport
   mannosylinositol phosphorylceramide C (C26) [Golgi] <=> mannosylinositol phosphorylceramide C (C26) [endoplasmic reticulum]

40. MIPC transport
   mannosylinositol phosphorylceramide D (C26) [Golgi] <=> mannosylinositol phosphorylceramide D (C26) [endoplasmic reticulum]

41. UDP-N-acetylglucosamine transporter YEA4
   UDP-N-acetyl-alpha-D-glucosamine [endoplasmic reticulum] <=> UDP-N-acetyl-alpha-D-glucosamine [Golgi]
   Genes: YEA4 [YEL004W]
   Note: added after new annotation (PR #142)